# (3R,6Z,9Z,12Z,15Z,18Z)-3-hydroxytetracosapentaenoyl-CoA hydro-lyase
KEGG reaction R07951

Equation:
(3R,6Z,9Z,12Z,15Z,18Z)-3-Hydroxytetracosapentaenoyl-CoA <=> (2E,6Z,9Z,12Z,15Z,18Z)-Tetracosahexaenoyl-CoA + H2O

Compounds:
  H2O (C00001, H2O)
  (2E,6Z,9Z,12Z,15Z,18Z)-Tetracosahexaenoyl-CoA (C16387, C45H70N7O17P3S)
  (3R,6Z,9Z,12Z,15Z,18Z)-3-Hydroxytetracosapentaenoyl-CoA (C16388, C45H72N7O18P3S)

Substrate-product pairs:
  (2E,6Z,9Z,12Z,15Z,18Z)-Tetracosahexaenoyl-CoA / (3R,6Z,9Z,12Z,15Z,18Z)-3-Hydroxytetracosapentaenoyl-CoA (RC01095)

Pathways:
  Biosynthesis of unsaturated fatty acids (map01040)
  Metabolic pathways (map01100)
  Fatty acid metabolism (map01212)

Modules:
  beta-Oxidation, peroxisome, VLCFA (M00861)

Enzymes:
  enoyl-CoA hydratase 2 (EC 4.2.1.119)

Orthologs:
  (3R)-3-hydroxyacyl-CoA dehydrogenase / 3a,7a,12a-trihydroxy-5b-cholest-24-enoyl-CoA hydratase / enoyl-CoA hydratase 2 (HSD17B4, K12405): human HSD17B4
